Organism: Pelodictyon phaeoclathratiforme (strain DSM 5477 / BU-1)

Sub-pathway: 5-amino-1-(5-phospho-D-ribosyl)imidazole-4-carboxamide from 5-amino-1-(5-phospho-D-ribosyl)imidazole-4-carboxylate
Step 1 of 2: Phosphoribosylaminoimidazole-succinocarboxamide synthase, gene purC (Ppha_1188), UniProt B4SGP8, EC 6.3.2.6
  5-amino-1-(5-phospho-D-ribosyl)imidazole-4-carboxylate + L-aspartate + ATP = (2S)-2-[5-amino-1-(5-phospho-beta-D-ribosyl)imidazole-4-carboxamido]succinate + ADP + phosphate + 2 H(+) [RHEA:22628]
  Evidence for the pathway: by sequence model

Sub-pathway: 5-formamido-1-(5-phospho-D-ribosyl)imidazole-4-carboxamide from 5-amino-1-(5-phospho-D-ribosyl)imidazole-4-carboxamide (10-formyl THF route)
Step 1 of 1: Bifunctional purine biosynthesis protein PurH, gene purH (Ppha_2259), UniProt B4SDT6, EC 2.1.2.3, 3.5.4.10
  (6R)-10-formyltetrahydrofolate + 5-amino-1-(5-phospho-beta-D-ribosyl)imidazole-4-carboxamide = 5-formamido-1-(5-phospho-D-ribosyl)imidazole-4-carboxamide + (6S)-5,6,7,8-tetrahydrofolate [RHEA:22192]
  IMP + H2O = 5-formamido-1-(5-phospho-D-ribosyl)imidazole-4-carboxamide [RHEA:18445]
  Evidence for the pathway: by sequence model

Sub-pathway: IMP from 5-formamido-1-(5-phospho-D-ribosyl)imidazole-4-carboxamide
Step 1 of 1: Bifunctional purine biosynthesis protein PurH, gene purH (Ppha_2259), UniProt B4SDT6, EC 2.1.2.3, 3.5.4.10
  (6R)-10-formyltetrahydrofolate + 5-amino-1-(5-phospho-beta-D-ribosyl)imidazole-4-carboxamide = 5-formamido-1-(5-phospho-D-ribosyl)imidazole-4-carboxamide + (6S)-5,6,7,8-tetrahydrofolate [RHEA:22192]
  IMP + H2O = 5-formamido-1-(5-phospho-D-ribosyl)imidazole-4-carboxamide [RHEA:18445]
  Evidence for the pathway: by sequence model

Pathway: IMP biosynthesis via de novo pathway (purine metabolism) in Pelodictyon phaeoclathratiforme (strain DSM 5477 / BU-1).
